Organism: Rhodopseudomonas palustris (strain ATCC BAA-98 / CGA009)

Sub-pathway: L-glutamate 5-semialdehyde from L-glutamate
Step 1 of 2: Glutamate 5-kinase, gene proB (RPA0163), UniProt Q6NDE5, EC 2.7.2.11
  L-glutamate + ATP = L-glutamyl 5-phosphate + ADP [RHEA:14877]
  Location: Cytoplasm
  Evidence for the pathway: by sequence model
Step 2 of 2: Gamma-glutamyl phosphate reductase, gene proA (RPA0164), UniProt Q6NDE4, EC 1.2.1.41
  L-glutamate 5-semialdehyde + phosphate + NADP(+) = L-glutamyl 5-phosphate + NADPH + H(+) [RHEA:19541]
  Location: Cytoplasm
  Function: Catalyzes the NADPH-dependent reduction of L-glutamate 5-phosphate into L-glutamate 5-semialdehyde and phosphate. The product spontaneously undergoes cyclization to form 1-pyrroline-5-carboxylate.
  Evidence for the pathway: by sequence model

Pathway: L-proline biosynthesis (amino-acid biosynthesis) in Rhodopseudomonas palustris (strain ATCC BAA-98 / CGA009).
